# ferric enterobactin outer membrane transport complex

Organism: Escherichia coli K-12

## Subunits
Protein tonB (tonB, UniProt P02929). Involved in iron ion transmembrane transporter activity. Interacts with outer membrane receptor proteins that carry out high-affinity binding and energy dependent uptake into the periplasmic space of specific substrates such as cobalamin, and various iron compounds (such as iron dicitrate, enterochelin, aerobactin, etc.). In the absence of tonB these receptors bind their substrates but do not carry out active transport. TonB also interacts with some colicins and is involved in the energy- dependent, irreversible steps of bacteriophages phi 80 and T1 infection. It could act to transduce energy from the cytoplasmic membrane to specific energy-requiring processes in the outer membrane, resulting in the release into the periplasm of ligands bound by these outer membrane proteins.
Biopolymer transport protein exbB (exbB, UniProt P0ABU7). Involved in protein transporter activity. Involved in the tonB-dependent energy-dependent transport of various receptor-bound substrates. Protects exbD from proteolytic degradation and functionally stabilizes tonB.
Biopolymer transport protein exbD (exbD, UniProt P0ABV2). Involved in transporter activity. Involved in the tonB-dependent energy-dependent transport of various receptor-bound substrates.
Ferrienterobactin receptor (fepA, UniProt P05825). Involved in receptor activity. This protein is involved in the initial step of iron uptake by binding ferrienterobactin (Fe-ENT), an iron chelatin siderophore that allows E.coli to extract iron from the environment. FepA also acts as a receptor for colicins B and D.

## Transport
Ferric enterobactin: Extracellular Space => Periplasmic Space; transporter in Outer Membrane